Left side:
- an N(4)-{beta-D-GlcNAc-(1->2)-alpha-D-Man-(1->3)-[beta-D-GlcNAc-(1->4)]-[alpha-Neu5Ac-(2->6)-beta-D-Gal-(1->4)-beta-D-GlcNAc-(1->2)-alpha-D-Man-(1->6)]-beta-D-Man-(1->4)-beta-D-GlcNAc-(1->4)-beta-D-GlcNAc}-L-asparaginyl-[protein]: GENERIC:20516; reactive part an N(4)-{beta-D-GlcNAc-(1->2)-alpha-D-Man-(1->3)-[beta-D-GlcNAc-(1->4)]-[alpha-Neu5Ac-(2->6)-beta-D-Gal-(1->4)-beta-D-GlcNAc-(1->2)-alpha-D-Man-(1->6)]-beta-D-Man-(1->4)-beta-D-GlcNAc-(1->4)-beta-D-GlcNAc}-L-Asn residue (CHEBI:234208)
- UDP-alpha-D-galactose [UDP-α-D-galactose(2−)]: CHEBI:66914; formula C15H22N2O17P2, charge -2; SMILES O=c1ccn([C@@H]2O[C@H](COP(=O)([O-])OP(=O)([O-])O[C@H]3O[C@H](CO)[C@H](O)[C@H](O)[C@H]3O)[C@@H](O)[C@H]2O)c(=O)[nH]1
Right side:
- an N(4)-{beta-D-Gal-(1->4)-beta-D-GlcNAc-(1->2)-alpha-D-Man-(1->3)-[beta-D-GlcNAc-(1->4)]-[alpha-Neu5Ac-(2->6)-beta-D-Gal-(1->4)-beta-D-GlcNAc-(1->2)-alpha-D-Man-(1->6)]-beta-D-Man-(1->4)-beta-D-GlcNAc-(1->4)-beta-D-GlcNAc}-L-asparaginyl-[protein]: GENERIC:20504; reactive part an N(4)-{beta-D-Gal-(1->4)-beta-D-GlcNAc-(1->2)-alpha-D-Man-(1->3)-[beta-D-GlcNAc-(1->4)]-[alpha-Neu5Ac-(2->6)-beta-D-Gal-(1->4)-beta-D-GlcNAc-(1->2)-alpha-D-Man-(1->6)]-beta-D-Man-(1->4)-beta-D-GlcNAc-(1->4)-beta-D-GlcNAc}-L-Asn residue (CHEBI:234195)
- UDP [UDP(3−)]: CHEBI:58223; formula C9H11N2O12P2, charge -3; SMILES O=c1ccn([C@@H]2O[C@H](COP(=O)([O-])OP(=O)([O-])[O-])[C@@H](O)[C@H]2O)c(=O)[nH]1
- H(+) [hydron]: CHEBI:15378; formula H, charge 1; SMILES [H+]
Reaction SMILES (left to right): *N[C@@H](CC(=O)N[C@@H]1O[C@H](CO)[C@@H](O[C@@H]2O[C@H](CO)[C@@H](O[C@@H]3O[C@H](CO[C@H]4O[C@H](CO)[C@@H](O)[C@H](O)[C@@H]4O[C@@H]4O[C@H](CO)[C@@H](O[C@@H]5O[C@H](CO[C@]6(C(=O)[O-])C[C@H](O)[C@@H](NC(C)=O)[C@]([H])([C@H](O)[C@H](O)CO)O6)[C@H](O)[C@H](O)[C@H]5O)[C@H](O)[C@H]4NC(C)=O)[C@@H](O[C@@H]4O[C@H](CO)[C@@H](O)[C@H](O)[C@H]4NC(C)=O)[C@H](O[C@H]4O[C@H](CO)[C@@H](O)[C@H](O)[C@@H]4O[C@@H]4O[C@H](CO)[C@@H](O)[C@H](O)[C@H]4NC(C)=O)[C@@H]3O)[C@H](O)[C@H]2NC(C)=O)[C@H](O)[C@H]1NC(C)=O)C(*)=O.O=C1C=CN([C@@H]2O[C@H](COP(=O)([O-])OP(=O)([O-])O[C@H]3O[C@H](CO)[C@H](O)[C@H](O)[C@H]3O)[C@@H](O)[C@H]2O)C(=O)N1>>*N[C@@H](CC(=O)N[C@@H]1O[C@H](CO)[C@@H](O[C@@H]2O[C@H](CO)[C@@H](O[C@@H]3O[C@H](CO[C@H]4O[C@H](CO)[C@@H](O)[C@H](O)[C@@H]4O[C@@H]4O[C@H](CO)[C@@H](O[C@@H]5O[C@H](CO[C@]6(C(=O)[O-])C[C@H](O)[C@@H](NC(C)=O)[C@]([H])([C@H](O)[C@H](O)CO)O6)[C@H](O)[C@H](O)[C@H]5O)[C@H](O)[C@H]4NC(C)=O)[C@@H](O[C@@H]4O[C@H](CO)[C@@H](O)[C@H](O)[C@H]4NC(C)=O)[C@H](O[C@H]4O[C@H](CO)[C@@H](O)[C@H](O)[C@@H]4O[C@@H]4O[C@H](CO)[C@@H](O[C@@H]5O[C@H](CO)[C@H](O)[C@H](O)[C@H]5O)[C@H](O)[C@H]4NC(C)=O)[C@@H]3O)[C@H](O)[C@H]2NC(C)=O)[C@H](O)[C@H]1NC(C)=O)C(*)=O.O=C1C=CN([C@@H]2O[C@H](COP(=O)([O-])OP(=O)([O-])[O-])[C@@H](O)[C@H]2O)C(=O)N1.[H+]
Status: approved, chemically balanced.

Enzymes curated in Swiss-Prot (4 proteins, 4 organisms):
- Bos taurus (Bovine): B4GALT1, Beta-1,4-galactosyltransferase 1 (P08037; physiological direction left-to-right; experimental; PMID:35872821)
- Homo sapiens (Human): B4GALT1, Beta-1,4-galactosyltransferase 1 (P15291; physiological direction left-to-right; by similarity)
- Mus musculus (Mouse): B4galt1, Beta-1,4-galactosyltransferase 1 (P15535; physiological direction left-to-right; by similarity)
- Rattus norvegicus (Rat): B4galt1, Beta-1,4-galactosyltransferase 1 (P80225; physiological direction left-to-right; by similarity)

Literature: PMID:35872821

These participants make up RHEA:85155: an N(4)-{beta-D-GlcNAc-(1->2)-alpha-D-Man-(1->3)-[beta-D-GlcNAc-(1->4)]-[alpha-Neu5Ac-(2->6)-beta-D-Gal-(1->4)-beta-D-GlcNAc-(1->2)-alpha-D-Man-(1->6)]-beta-D-Man-(1->4)-beta-D-GlcNAc-(1->4)-beta-D-GlcNAc}-L-asparaginyl-[protein] + UDP-alpha-D-galactose = an N(4)-{beta-D-Gal-(1->4)-beta-D-GlcNAc-(1->2)-alpha-D-Man-(1->3)-[beta-D-GlcNAc-(1->4)]-[alpha-Neu5Ac-(2->6)-beta-D-Gal-(1->4)-beta-D-GlcNAc-(1->2)-alpha-D-Man-(1->6)]-beta-D-Man-(1->4)-beta-D-GlcNAc-(1->4)-beta-D-GlcNAc}-L-asparaginyl-[protein] + UDP + H(+)
